Pathway figure: RDNVs reverse osteoporosis by potentiating osteogenic differentiation of hBMSCs via targeting estrogen receptor A (ERA) signaling
Paper: Rhizoma Drynariae-derived nanovesicles reverse osteoporosis by potentiating osteogenic differentiation of human bone marrow mesenchymal stem cells via targeting ERα signaling. Qing Zhao, et al. Acta Pharm Sin B. 2024 Feb 10;14(5). PMC11119514, F1
Automatic matches of the figure's words to Homo sapiens gene names (unchecked): BMP2, SMAD1, SMAD5, RUNX2

Caption: Schematic illustration of RDNVs reverse osteoporosis by potentiating osteogenic differentiation of hBMSCs via targeting estrogen receptor α (ERα) signaling. RDNVs, a natural product isolated from fresh Rhizoma Drynariae root juice by differential ultracentrifugation, exhibited potent bone tissue-targeting activity and anti-osteoporosis efficacy in an ovariectomized mouse model. RDNVs, effectively internalized by hBMSCs, enhanced proliferation and ERα expression levels of hBMSC, and promoted osteogenic differentiation and bone formation. Mechanistically, via the ERα signaling pathway, RDNVs facilitated mRNA and protein expression of bone morphogenetic protein 2 and runt-related transcription factor 2 in hBMSCs, which are involved in regulating osteogenic differentiation. Further analysis revealed that naringin, existing in RDNVs, was the active component targeting ERα in the osteogenic effect
